Pathway figure: BMI1 regulates BCSC
Paper: The roles of ncRNAs and histone-modifiers in regulating breast cancer stem cells. Zhiju Zhao, et al. Protein Cell. 2016 Feb;7(2):89-99. PMC4742390, F2
Candidate Homo sapiens genes, from OCR of the figure and alias matching: DKK1, WNT1, BMI1, KDM2B

Caption: BMI1 regulates BCSC. BMI1 is activated by Hedgehog, Notch and Wnt pathway, and it is inactivated by miR-200 family and miR-128. There may be some other microRNAs and lncRNAs regulated BMI1
